Reaction: O2 + Arachidonate <-> Hydroperoxyarachidonic acid (SABIO-RK)

Phaseolus vulgaris: linoleate 13S-lipoxygenase (EC 1.13.11.12), LOXA (P27480). Source: Characterization of a membrane-associated apoplastic lipoxygenase in Phaseolus vulgaris L (PMID 15752687).
  - Arachidonate + O2 => Hydroperoxyarachidonic acid; tissue hypocotyl; rate law Michaelis-Menten; pH 6, 25 °C; Km(Arachidonate) 0.0051 M, Vmax 0.0003167 M s^-1, concentration(Arachidonate) 0.00025 to 0.00125 M